Peptidoglycan biosynthesis in Staphylococcus aureus (strain COL)

Class: Cell wall biogenesis

Member: D-alanine--D-alanine ligase, gene ddl (SACOL2074), UniProt Q5HEB7, EC 6.3.2.4
  2 D-alanine + ATP = D-alanyl-D-alanine + ADP + phosphate + H(+) [RHEA:11224]
  Cofactors: Mg(2+), Mn(2+)
  Location: Cytoplasm
  Evidence for the pathway: by sequence model
Member: Lipid II isoglutaminyl synthase (glutamine-hydrolyzing) subunit GatD, gene gatD (SACOL1950), UniProt A0A0H2WZ38, EC 6.3.5.13, 3.5.1.2
  beta-D-GlcNAc-(1->4)-Mur2Ac(oyl-L-Ala-gamma-D-Glu-L-Lys-D-Ala-D-Ala)-di-trans,octa-cis-undecaprenyl diphosphate + L-glutamine + ATP + H2O = beta-D-GlcNAc-(1->4)-Mur2Ac(oyl-L-Ala-D-isoglutaminyl-L-Lys-D-Ala-D-Ala)-di-trans,octa-cis-undecaprenyl diphosphate + L-glutamate + ADP + phosphate + H(+) [RHEA:57928]
  L-glutamine + H2O = L-glutamate + NH4(+) [RHEA:15889] PMID:29593310
  Evidence for the pathway: experimental (PMID:22303291)
Member: Monofunctional glycosyltransferase, gene mgt (SACOL1932), UniProt Q5HEQ0, EC 2.4.99.28
  [GlcNAc-(1->4)-Mur2Ac(oyl-L-Ala-gamma-D-Glu-L-Lys-D-Ala-D-Ala)](n)-di-trans,octa-cis-undecaprenyl diphosphate + beta-D-GlcNAc-(1->4)-Mur2Ac(oyl-L-Ala-gamma-D-Glu-L-Lys-D-Ala-D-Ala)-di-trans,octa-cis-undecaprenyl diphosphate = [GlcNAc-(1->4)-Mur2Ac(oyl-L-Ala-gamma-D-Glu-L-Lys-D-Ala-D-Ala)](n+1)-di-trans,octa-cis-undecaprenyl diphosphate + di-trans,octa-cis-undecaprenyl diphosphate + H(+) [RHEA:23708]
  Location: Cell membrane; Single-pass membrane protein
  Evidence for the pathway: by sequence model
Member: Phospho-N-acetylmuramoyl-pentapeptide-transferase, gene mraY (SACOL1195), UniProt Q5HGP9, EC 2.7.8.13
  UDP-N-acetyl-alpha-D-muramoyl-L-alanyl-gamma-D-glutamyl-L-lysyl-D-alanyl-D-alanine + di-trans,octa-cis-undecaprenyl phosphate = Mur2Ac(oyl-L-Ala-gamma-D-Glu-L-Lys-D-Ala-D-Ala)-di-trans,octa-cis-undecaprenyl diphosphate + UMP [RHEA:21920]
  Cofactors: Mg(2+)
  Location: Cell membrane; Multi-pass membrane protein
  Function: Catalyzes the initial step of the lipid cycle reactions in the biosynthesis of the cell wall peptidoglycan: transfers peptidoglycan precursor phospho-MurNAc-pentapeptide from UDP-MurNAc-pentapeptide onto the lipid carrier undecaprenyl phosphate, yielding undecaprenyl-pyrophosphoryl-MurNAc-pentapeptide, known as lipid I.
  Evidence for the pathway: by sequence model
Member: UDP-N-acetylglucosamine 1-carboxyvinyltransferase 1, gene murA1 (SACOL2092), UniProt Q5HEA0, EC 2.5.1.7
  phosphoenolpyruvate + UDP-N-acetyl-alpha-D-glucosamine = UDP-N-acetyl-3-O-(1-carboxyvinyl)-alpha-D-glucosamine + phosphate [RHEA:18681]
  Location: Cytoplasm
  Function: Cell wall formation. Adds enolpyruvyl to UDP-N-acetylglucosamine.
  Evidence for the pathway: by sequence model
Member: UDP-N-acetylglucosamine 1-carboxyvinyltransferase 2, gene murA2 (SACOL2116), UniProt Q5HE76, EC 2.5.1.7
  phosphoenolpyruvate + UDP-N-acetyl-alpha-D-glucosamine = UDP-N-acetyl-3-O-(1-carboxyvinyl)-alpha-D-glucosamine + phosphate [RHEA:18681]
  Location: Cytoplasm
  Evidence for the pathway: by sequence model
Member: UDP-N-acetylenolpyruvoylglucosamine reductase, gene murB (SACOL0801), UniProt Q5HHT2, EC 1.3.1.98
  UDP-N-acetyl-alpha-D-muramate + NADP(+) = UDP-N-acetyl-3-O-(1-carboxyvinyl)-alpha-D-glucosamine + NADPH + H(+) [RHEA:12248]
  Cofactors: FAD
  Location: Cytoplasm
  Evidence for the pathway: by sequence model
Member: UDP-N-acetylmuramate--L-alanine ligase, gene murC (SACOL1790), UniProt Q5HF34, EC 6.3.2.8
  UDP-N-acetyl-alpha-D-muramate + L-alanine + ATP = UDP-N-acetyl-alpha-D-muramoyl-L-alanine + ADP + phosphate + H(+) [RHEA:23372]
  Location: Cytoplasm
  Function: Cell wall formation.
  Evidence for the pathway: by sequence model
Member: UDP-N-acetylmuramoylalanine--D-glutamate ligase, gene murD (SACOL1196), UniProt Q5HGP8, EC 6.3.2.9
  UDP-N-acetyl-alpha-D-muramoyl-L-alanine + D-glutamate + ATP = UDP-N-acetyl-alpha-D-muramoyl-L-alanyl-D-glutamate + ADP + phosphate + H(+) [RHEA:16429]
  Location: Cytoplasm
  Evidence for the pathway: by sequence model
Member: UDP-N-acetylmuramoyl-L-alanyl-D-glutamate--L-lysine ligase, gene murE (SACOL1023), UniProt O86491, EC 6.3.2.7
  UDP-N-acetyl-alpha-D-muramoyl-L-alanyl-D-glutamate + L-lysine + ATP = UDP-N-acetyl-alpha-D-muramoyl-L-alanyl-gamma-D-glutamyl-L-lysine + ADP + phosphate + H(+) [RHEA:17969]
  Location: Cytoplasm
  Function: Catalyzes the addition of L-lysine to the nucleotide precursor UDP-N-acetylmuramoyl-L-alanyl-D-glutamate (UMAG) in the biosynthesis of bacterial cell-wall peptidoglycan.
  Evidence for the pathway: by sequence model
Member: UDP-N-acetylmuramoyl-tripeptide--D-alanyl-D-alanine ligase, gene murF (SACOL2073), UniProt A0A0H2WWP1, EC 6.3.2.10
  UDP-N-acetyl-alpha-D-muramoyl-L-alanyl-gamma-D-glutamyl-L-lysine + D-alanyl-D-alanine + ATP = UDP-N-acetyl-alpha-D-muramoyl-L-alanyl-gamma-D-glutamyl-L-lysyl-D-alanyl-D-alanine + ADP + phosphate + H(+) [RHEA:16085]
  Location: Cytoplasm
  Function: Involved in cell wall formation. Catalyzes the final step in the synthesis of UDP-N-acetylmuramoyl-pentapeptide, the precursor of murein (By similarity). Is essential for the optimal expression of methicillin resistance (PubMed:12959401). May also be involved in the control of cell division (PubMed:16547042).
  Evidence for the pathway: by sequence model
Member: UDP-N-acetylglucosamine--N-acetylmuramyl-(pentapeptide) pyrophosphoryl-undecaprenol N-acetylglucosamine transferase, gene murG (SACOL1453), UniProt Q5HG02, EC 2.4.1.227
  Mur2Ac(oyl-L-Ala-gamma-D-Glu-L-Lys-D-Ala-D-Ala)-di-trans,octa-cis-undecaprenyl diphosphate + UDP-N-acetyl-alpha-D-glucosamine = beta-D-GlcNAc-(1->4)-Mur2Ac(oyl-L-Ala-gamma-D-Glu-L-Lys-D-Ala-D-Ala)-di-trans,octa-cis-undecaprenyl diphosphate + UDP + H(+) [RHEA:23192]
  Location: Cell membrane; Peripheral membrane protein; Cytoplasmic side
  Function: Cell wall formation. Catalyzes the transfer of a GlcNAc subunit on undecaprenyl-pyrophosphoryl-MurNAc-pentapeptide (lipid intermediate I) to form undecaprenyl-pyrophosphoryl-MurNAc-(pentapeptide)GlcNAc (lipid intermediate II).
  Evidence for the pathway: by sequence model
Member: Glutamate racemase, gene murI (SACOL1161), UniProt Q5HGT3, EC 5.1.1.3
  L-glutamate = D-glutamate [RHEA:12813]
  Evidence for the pathway: by sequence model
Member: Lipid II isoglutaminyl synthase (glutamine-hydrolyzing) subunit MurT, gene murT (SACOL1951), UniProt A0A0H2WZQ7, EC 6.3.5.13
  beta-D-GlcNAc-(1->4)-Mur2Ac(oyl-L-Ala-gamma-D-Glu-L-Lys-D-Ala-D-Ala)-di-trans,octa-cis-undecaprenyl diphosphate + L-glutamine + ATP + H2O = beta-D-GlcNAc-(1->4)-Mur2Ac(oyl-L-Ala-D-isoglutaminyl-L-Lys-D-Ala-D-Ala)-di-trans,octa-cis-undecaprenyl diphosphate + L-glutamate + ADP + phosphate + H(+) [RHEA:57928]
  beta-D-GlcNAc-(1->4)-Mur2Ac(oyl-L-Ala-gamma-D-Glu-L-Lys-D-Ala-D-Ala)-di-trans,octa-cis-undecaprenyl diphosphate + ATP = beta-D-GlcNAc-(1->4)-Mur2Ac(oyl-L-Ala-gamma-D-O-P-Glu-L-Lys-D-Ala-D-Ala)-di-trans,octa-cis-undecaprenyl diphosphate + ADP [RHEA:59488]
  beta-D-GlcNAc-(1->4)-Mur2Ac(oyl-L-Ala-gamma-D-O-P-Glu-L-Lys-D-Ala-D-Ala)-di-trans,octa-cis-undecaprenyl diphosphate + NH4(+) = beta-D-GlcNAc-(1->4)-Mur2Ac(oyl-L-Ala-D-isoglutaminyl-L-Lys-D-Ala-D-Ala)-di-trans,octa-cis-undecaprenyl diphosphate + phosphate + H(+) [RHEA:57932]
  Evidence for the pathway: experimental (PMID:22303291)
Member: Peptidoglycan editing factor PgeF, gene pgeF (SACOL1200), UniProt Q5HGP4, EC 3.5.-.-
  Cofactors: Cu(2+), Zn(2+)
  Location: Cytoplasm
  Function: Proofreading amidase that contributes to the maintenance of cell wall composition and integrity (By similarity). It prevents the mis-incorporation of both L-serine and glycine containing precursors into the peptidoglycan (PG) sacculi (By similarity). Acts by hydrolyzing UDP-N-acetylmuramoyl-L-serine (UDP-MurNAc-L-Ser) to release L-serine and UDP-N-acetylmuramoyl-glycine (UDP-MurNAc-Gly) to release glycine, thereby preventing the mis-incorporation of these amino acids into the PG and ensuring that only the correct PG precursor, UDP-MurNAc-L-Ala, is incorporated (By similarity).
  Evidence for the pathway: by similarity
